2-dehydro-3-deoxy-D-gluconate 6-dehydrogenase
EC 1.1.1.126
Class: Oxidoreductases > Acting on the CH-OH group of donors > With NAD+ or NADP+ as acceptor
Systematic name: 2-dehydro-3-deoxy-D-gluconate:NADP+ 6-oxidoreductase
Also called: 2-keto-3-deoxy-D-gluconate dehydrogenase (ambiguous); 2-keto-3-deoxygluconate dehydrogenase (ambiguous)

Reaction:
* 2-dehydro-3-deoxy-D-gluconate + NADP+ = (4S,5S)-4,5-dihydroxy-2,6-dioxohexanoate + NADPH + H+

Reactions in KEGG:
* 2-Dehydro-3-deoxy-D-gluconate + NADP+ <=> (4S,5S)-4,5-Dihydroxy-2,6-dioxohexanoate + NADPH + H+ (R01543)

Substrates:
* 2-dehydro-3-deoxy-D-gluconate; NADP+

Products:
* (4S,5S)-4,5-dihydroxy-2,6-dioxohexanoate; NADPH; H+

History:
* EC 1.1.1.126 created 1972

References:
* PREISS J and ASHWELL G. Alginic acid metabolism in bacteria. II. The enzymatic reduction of 4-deoxy-L-erythro-5-hexoseulose uronic acid to 2-keto-3-deoxy-D-gluconic acid. J Biol Chem 237:317-21 (1962) PMID:14488585
